Complex: Gcn1p/Gcn20p complex
Organism: Saccharomyces cerevisiae S288C
Source: CYC2008 curated catalogue

Subunits:
GCN1
GCN20

Method: Affinity Capture-Western, Two-hybrid
References: PMID 7621831